MNXR191782: reaction in the MetaNetX namespace

Reaction: a [elongation-Factor-P]-N6-(beta-lysyl)-L-lysine + diphosphate + H(+) + AMP = a [elongation-Factor-P]-L-lysine + D-beta-lysine + ATP
Mass and charge balanced.
EC numbers: 6.3.1

The same reaction in each source database:
- MetaCyc RXN0-6531: a [elongation-Factor-P]-L-lysine + (R)-beta-lysine + ATP => a [elongation-Factor-P]-N6-(beta-lysyl)-L-lysine + AMP + diphosphate + H+
